Biological activities of TACI
Effect of TACI Signaling on Humoral Immunity and Autoimmune Diseases. Yi Zhang, et al. J Immunol Res. 2015;2015:247426. PMC4381970, F3

The biological activities of TACI. TACI inhibits B cell proliferation by promoting the sustained expression of Blimp-1. Blimp-1 induces cell cycle arrest in B cells, promoting the differentiation of B cells into plasma cells (1). TACI inhibits GC reactions and B cell proliferation by suppressing the expression of ICOSL on GC B cells (2). TACI upregulates the expression of cIAP in GC B cells. cIAP targets NIK for degradation by ubiquitylation, thereby inhibiting the BR3-mediated noncanonical NF-κB pathway (3). TACI and TLR4 signalling cooperate to trigger MZ B cells to apoptosis by induction of Fas and FasL (4). TACI competes with BR3 for BAFF, which also downregulates the BAFF concentration (5). TACI inhibits plasma cell apoptosis by downregulating BIM expression in plasma cells (6). TACI mediates CSR by binding to MyD88 (7).

Text mining of the figure suggests these Homo sapiens genes: ICOS, MYD88, TLR4, BCL6, FAS
